Cadmium Chloride (part 23 of 32)
Mus musculus, Comparative Toxicogenomics Database, MeSH D019256

- [Cadmium Chloride results in increased abundance of Cadmium] which results in decreased expression of SHROOM2 mRNA (PMID 37236586)
- [Cadmium Chloride results in increased abundance of Cadmium] which results in increased expression of SHROOM3 mRNA (PMID 37236586)
- [Cadmium Chloride results in increased abundance of Cadmium] which results in decreased expression of SHROOM4 mRNA (PMID 37236586)
- [Cadmium Chloride results in increased abundance of Cadmium] which results in decreased expression of SIAH1A mRNA (PMID 37236586)
- [Cadmium Chloride results in increased abundance of Cadmium] which results in increased expression of SIAH2 mRNA (PMID 37236586)
- [Cadmium Chloride results in increased abundance of Cadmium] which results in increased expression of SIGLEC1 mRNA (PMID 37236586)
- [Cadmium Chloride results in increased abundance of Cadmium] which results in increased expression of SIK1 mRNA (PMID 37236586)
- [Cadmium Chloride results in increased abundance of Cadmium] which results in decreased expression of SIK2 mRNA (PMID 37236586)
- [Cadmium Chloride results in increased abundance of Cadmium] which results in decreased expression of SIK3 mRNA (PMID 37236586)
- [Cadmium Chloride results in increased abundance of Cadmium] which results in increased expression of SIPA1 mRNA (PMID 37236586)
- [Cadmium Chloride results in increased abundance of Cadmium] which affects the expression of SIPA1L1 mRNA (PMID 37236586)
- [Cadmium Chloride results in increased abundance of Cadmium] which results in decreased expression of SIPA1L2 mRNA (PMID 28111341)
- [Cadmium Chloride results in increased abundance of Cadmium] which results in increased expression of SIRPA mRNA (PMID 37236586)
- [Cadmium Chloride results in increased abundance of Cadmium] which results in decreased expression of SIRT1 mRNA (PMID 28111341)
- [Cadmium Chloride results in increased abundance of Cadmium] which results in increased expression of SIRT1 protein (PMID 37022104)
- Polystyrenes promotes the reaction [[Cadmium Chloride results in increased abundance of Cadmium] which results in increased expression of SIRT1 protein] (PMID 37022104)
- [Cadmium Chloride results in increased abundance of Cadmium] which results in increased expression of SIRT3 mRNA (PMID 37236586)
- [Cadmium Chloride results in increased abundance of Cadmium] which results in increased expression of SIX2 mRNA (PMID 37325564)
- [Cadmium Chloride results in increased abundance of Cadmium] which results in decreased expression of SIX5 mRNA (PMID 37325564)
- [Cadmium Chloride results in increased abundance of Cadmium] which results in increased expression of SIX5 mRNA (PMID 37236586)
- [Cadmium Chloride results in increased abundance of Cadmium] which results in decreased expression of SKI mRNA (PMID 37325564)
- [Cadmium Chloride results in increased abundance of Cadmium] which results in increased expression of SKIC2 mRNA (PMID 37236586)
- [Cadmium Chloride results in increased abundance of Cadmium] which results in increased expression of SKIC8 mRNA (PMID 37236586)
- [Cadmium Chloride results in increased abundance of Cadmium] which results in decreased expression of SKIL mRNA (PMID 37236586)
- [Cadmium Chloride results in increased abundance of Cadmium] which results in decreased expression of SKIV2L mRNA (PMID 37325564)
- [Cadmium Chloride results in increased abundance of Cadmium] which results in increased expression of SLA mRNA (PMID 37236586)
- [Cadmium Chloride results in increased abundance of Cadmium] which results in decreased expression of SLAIN2 mRNA (PMID 37236586)
- [Cadmium Chloride results in increased abundance of Cadmium] which affects the expression of SLBP mRNA (PMID 28111341)
- [Cadmium Chloride results in increased abundance of Cadmium] which results in increased expression of SLC10A2 mRNA (PMID 37236586)
- [Cadmium Chloride results in increased abundance of Cadmium] which results in decreased expression of SLC11A2 mRNA (PMID 32645461, 37236586)
- [Cadmium Chloride results in increased abundance of Cadmium] which results in decreased expression of SLC11A2 protein (PMID 32645461)
- [Cadmium Chloride results in increased abundance of Cadmium] which results in increased expression of SLC11A2 mRNA (PMID 35212737)
- [Cadmium Chloride results in increased abundance of Cadmium] which results in decreased expression of SLC12A2 mRNA (PMID 37236586)
- [Cadmium Chloride results in increased abundance of Cadmium] which results in increased expression of SLC12A7 mRNA (PMID 28111341, 37236586)
- [Cadmium Chloride results in increased abundance of Cadmium] which results in increased expression of SLC13A4 mRNA (PMID 37236586)
- [Cadmium Chloride results in increased abundance of Cadmium] which results in increased expression of SLC13A5 mRNA (PMID 37236586)
- [Cadmium Chloride results in increased abundance of Cadmium] which results in decreased expression of SLC14A1 mRNA (PMID 37325564)
- [Cadmium Chloride results in increased abundance of Cadmium] which results in increased expression of SLC15A2 mRNA (PMID 37236586)
- [Cadmium Chloride results in increased abundance of Cadmium] which results in decreased expression of SLC16A10 mRNA (PMID 37236586)
- [Cadmium Chloride results in increased abundance of Cadmium] which results in increased expression of SLC16A11 mRNA (PMID 37236586)
- [Cadmium Chloride results in increased abundance of Cadmium] which results in increased expression of SLC16A12 mRNA (PMID 37236586)
- [Cadmium Chloride results in increased abundance of Cadmium] which results in increased expression of SLC16A2 mRNA (PMID 37236586)
- Cadmium Chloride affects the expression of and affects the localization of SLC16A3 protein (PMID 30615929)
- [Cadmium Chloride results in increased abundance of Cadmium] which results in increased expression of SLC16A4 mRNA (PMID 37236586)
- [Cadmium Chloride results in increased abundance of Cadmium] which results in decreased expression of SLC16A6 mRNA (PMID 37236586)
- [Cadmium Chloride results in increased abundance of Cadmium] which results in increased expression of SLC17A3 mRNA (PMID 37236586)
- [Tetradecanoylphorbol Acetate co-treated with [Cadmium Chloride results in increased abundance of Cadmium]] affects the expression of SLC17A3 mRNA (PMID 31904401)
- [Cadmium Chloride results in increased abundance of Cadmium] which results in decreased expression of SLC17A5 mRNA (PMID 37236586)
- [Cadmium Chloride results in increased abundance of Cadmium] which results in increased expression of SLC20A1 mRNA (PMID 37236586)
- [Cadmium Chloride results in increased abundance of Cadmium] which results in increased expression of SLC20A2 mRNA (PMID 37236586)
- [Cadmium Chloride results in increased abundance of Cadmium] which results in increased expression of SLC22A1 mRNA (PMID 37236586)
- [Cadmium Chloride results in increased abundance of Cadmium] which results in decreased expression of SLC22A17 mRNA (PMID 37325564)
- [Cadmium Chloride results in increased abundance of Cadmium] which results in increased expression of SLC22A18 mRNA (PMID 37236586)
- [Cadmium Chloride results in increased abundance of Cadmium] which results in increased expression of SLC22A26 mRNA (PMID 37236586)
- [Cadmium Chloride results in increased abundance of Cadmium] which results in decreased expression of SLC22A30 mRNA (PMID 37236586)
- [Cadmium Chloride results in increased abundance of Cadmium] which results in increased expression of SLC22A4 mRNA (PMID 37236586)
- [Cadmium Chloride results in increased abundance of Cadmium] which results in increased expression of SLC25A1 mRNA (PMID 37236586)
- [Cadmium Chloride results in increased abundance of Cadmium] which results in increased expression of SLC25A10 mRNA (PMID 37236586)
- [Cadmium Chloride results in increased abundance of Cadmium] which results in increased oxidation of SLC25A10 protein (PMID 30529385)
- [Cadmium Chloride results in increased abundance of Cadmium] which results in increased expression of SLC25A14 mRNA (PMID 37236586)
- [Cadmium Chloride results in increased abundance of Cadmium] which results in decreased expression of SLC25A15 mRNA (PMID 37236586)
- [Cadmium Chloride results in increased abundance of Cadmium] which results in decreased expression of SLC25A19 mRNA (PMID 28111341)
- [Cadmium Chloride results in increased abundance of Cadmium] which results in increased expression of SLC25A23 mRNA (PMID 37236586)
- [Cadmium Chloride results in increased abundance of Cadmium] which affects the expression of SLC25A25 mRNA (PMID 28111341)
- [Cadmium Chloride results in increased abundance of Cadmium] which results in decreased expression of SLC25A25 mRNA (PMID 37236586)
- [Cadmium Chloride results in increased abundance of Cadmium] which results in increased expression of SLC25A28 mRNA (PMID 37236586)
- [Cadmium Chloride results in increased abundance of Cadmium] which results in increased expression of SLC25A29 mRNA (PMID 37325564)
- [Cadmium Chloride results in increased abundance of Cadmium] which results in decreased expression of SLC25A3 mRNA (PMID 37236586)
- [Cadmium Chloride results in increased abundance of Cadmium] which affects the expression of SLC25A32 mRNA (PMID 37236586)
- [Cadmium Chloride results in increased abundance of Cadmium] which results in increased expression of SLC25A36 mRNA (PMID 37236586)
- [Cadmium Chloride results in increased abundance of Cadmium] which results in decreased expression of SLC25A38 mRNA (PMID 37325564)
- [Cadmium Chloride results in increased abundance of Cadmium] which results in decreased expression of SLC25A42 mRNA (PMID 37236586, 37325564)
- [Cadmium Chloride results in increased abundance of Cadmium] which results in decreased expression of SLC25A48 mRNA (PMID 37325564)
- [Cadmium Chloride results in increased abundance of Cadmium] which results in increased expression of SLC25A48 mRNA (PMID 37236586)
- [Cadmium Chloride results in increased abundance of Cadmium] which affects the expression of SLC26A1 mRNA (PMID 28111341)
- [Cadmium Chloride results in increased abundance of Cadmium] which results in increased expression of SLC26A2 mRNA (PMID 37236586)
- [Cadmium Chloride results in increased abundance of Cadmium] which results in increased expression of SLC26A7 mRNA (PMID 37325564)
- [Cadmium Chloride results in increased abundance of Cadmium] which results in decreased expression of SLC27A1 mRNA (PMID 29373603)
- [Cadmium Chloride results in increased abundance of Cadmium] which results in increased expression of SLC27A1 mRNA (PMID 37236586, 38382403)
- [Cadmium Chloride co-treated with methylmercuric chloride] results in increased expression of SLC27A2 mRNA (PMID 27814245)
- [Cadmium Chloride results in increased abundance of Cadmium] which results in increased expression of SLC27A2 mRNA (PMID 38382403)
- [Cadmium Chloride results in increased abundance of Cadmium] which results in increased expression of SLC27A5 mRNA (PMID 37236586)
- [Cadmium Chloride results in increased abundance of Cadmium] which results in increased expression of SLC28A2 mRNA (PMID 37236586)
- [Cadmium Chloride results in increased abundance of Cadmium] which results in decreased expression of SLC2A1 mRNA (PMID 29373603)
- [Cadmium Chloride results in increased abundance of Cadmium] which results in increased expression of SLC2A1 protein (PMID 34481905)
- [Cadmium Chloride results in increased abundance of Cadmium] which results in increased expression of SLC2A3 mRNA (PMID 37325564)
- [Cadmium Chloride co-treated with methylmercuric chloride] results in decreased expression of SLC2A4 mRNA (PMID 27814245)
- [Cadmium Chloride results in increased abundance of Cadmium] which results in increased expression of SLC2A5 mRNA (PMID 37236586)
- 1-(5-Isoquinolinesulfonyl)-2-Methylpiperazine inhibits the reaction [Cadmium Chloride results in increased expression of SLC30A1 mRNA] (PMID 15142038)
- [Cadmium Chloride results in increased abundance of Cadmium] which results in decreased expression of SLC30A1 mRNA (PMID 37236586)
- [Cadmium Chloride results in increased abundance of Cadmium] which results in increased expression of SLC30A1 mRNA (PMID 37325564)
- Dichlororibofuranosylbenzimidazole inhibits the reaction [Cadmium Chloride results in increased expression of SLC30A1 mRNA] (PMID 15142038)
- Dicumarol inhibits the reaction [Cadmium Chloride results in increased expression of SLC30A1 mRNA] (PMID 15142038)
- [Cadmium Chloride results in increased abundance of Cadmium] which results in decreased expression of SLC30A10 mRNA (PMID 37236586)
- [Cadmium Chloride results in increased abundance of Cadmium] which results in increased expression of SLC30A10 mRNA (PMID 35212737)
- [Cadmium Chloride results in increased abundance of Cadmium] which results in increased expression of SLC30A2 mRNA (PMID 35212737, 37325564)
- [Cadmium Chloride results in increased abundance of Cadmium] which results in decreased expression of SLC30A4 mRNA (PMID 37236586)
- [Cadmium Chloride results in increased abundance of Cadmium] which results in increased expression of SLC35A4 mRNA (PMID 28111341)
- [Cadmium Chloride results in increased abundance of Cadmium] which results in increased expression of SLC35A5 mRNA (PMID 37236586)
- [Cadmium Chloride results in increased abundance of Cadmium] which results in decreased expression of SLC35B1 mRNA (PMID 37236586)
- [Cadmium Chloride results in increased abundance of Cadmium] which results in increased expression of SLC35B2 mRNA (PMID 37236586)
- [Cadmium Chloride results in increased abundance of Cadmium] which results in decreased expression of SLC35B3 mRNA (PMID 37236586)
- [Cadmium Chloride results in increased abundance of Cadmium] which results in increased expression of SLC35D2 mRNA (PMID 37236586)
- [Cadmium Chloride results in increased abundance of Cadmium] which results in decreased expression of SLC35E1 mRNA (PMID 37236586)
- [Tetradecanoylphorbol Acetate co-treated with [Cadmium Chloride results in increased abundance of Cadmium]] affects the expression of SLC35F1 mRNA (PMID 31904401)
- [Cadmium Chloride results in increased abundance of Cadmium] which results in decreased expression of SLC38A2 mRNA (PMID 29373603)
- [Cadmium Chloride results in increased abundance of Cadmium] which results in increased expression of SLC38A4 mRNA (PMID 37236586)
- Cadmium Chloride inhibits the reaction [SLC39A1 protein results in increased uptake of Zinc] (PMID 25089007)
- [Cadmium Chloride results in increased abundance of Cadmium] which results in increased expression of SLC39A10 mRNA (PMID 37325564)
- [Cadmium Chloride results in increased abundance of Cadmium] which results in decreased expression of SLC39A14 mRNA (PMID 33259630)
- [Cadmium Chloride results in increased abundance of Cadmium] which results in increased expression of SLC39A14 mRNA (PMID 35212737)
- [Cadmium Chloride results in increased abundance of Cadmium] which results in increased expression of SLC39A3 mRNA (PMID 37236586)
- [Cadmium Chloride results in increased abundance of Cadmium] which results in decreased expression of SLC39A8 mRNA (PMID 33259630)
- [Cadmium Chloride results in increased abundance of Cadmium] which results in increased expression of SLC39A8 mRNA (PMID 37325564)
- SLC39A8 protein results in increased susceptibility to Cadmium Chloride (PMID 19699220)
- [Cadmium Chloride results in increased abundance of Cadmium] which results in decreased expression of SLC3A1 mRNA (PMID 37236586)
- [Cadmium Chloride results in increased abundance of Cadmium] which results in decreased expression of SLC40A1 mRNA (PMID 32645461)
- [Cadmium Chloride results in increased abundance of Cadmium] which results in decreased expression of SLC40A1 protein (PMID 32645461)
- [Cadmium Chloride results in increased abundance of Cadmium] which results in decreased expression of SLC41A1 mRNA (PMID 37236586)
- [Cadmium Chloride results in increased abundance of Cadmium] which results in increased expression of SLC43A2 mRNA (PMID 37325564)
- [Cadmium Chloride results in increased abundance of Cadmium] which results in increased expression of SLC44A3 mRNA (PMID 37236586)
- [Cadmium Chloride results in increased abundance of Cadmium] which results in decreased expression of SLC45A3 mRNA (PMID 37236586)
- [Cadmium Chloride results in increased abundance of Cadmium] which results in decreased expression of SLC46A1 mRNA (PMID 32645461)
- [Cadmium Chloride results in increased abundance of Cadmium] which results in decreased expression of SLC46A3 mRNA (PMID 37325564)
- [Cadmium Chloride results in increased abundance of Cadmium] which results in increased expression of SLC46A3 mRNA (PMID 37236586)
- [Cadmium Chloride results in increased abundance of Cadmium] which results in increased expression of SLC48A1 mRNA (PMID 37236586)
- [Cadmium Chloride results in increased abundance of Cadmium] which results in increased expression of SLC4A2 mRNA (PMID 37236586)
- Cadmium Chloride inhibits the reaction [SP1 protein binds to and affects the expression of SLC5A1 promoter] (PMID 20060848)
- [Cadmium Chloride results in increased abundance of Cadmium] which results in increased expression of SLC5A1 mRNA (PMID 37236586)
- zinc chloride inhibits the reaction [Cadmium Chloride inhibits the reaction [SP1 protein binds to and affects the expression of SLC5A1 promoter]] (PMID 20060848)
- zinc chloride inhibits the reaction [Cadmium Chloride results in decreased expression of SLC5A1 mRNA] (PMID 20060848)
- Cadmium Chloride inhibits the reaction [SP1 protein binds to and affects the expression of SLC5A2 promoter] (PMID 20060848)
- zinc chloride inhibits the reaction [Cadmium Chloride inhibits the reaction [SP110 protein binds to and affects the expression of SLC5A2 promoter]] (PMID 20060848)
- zinc chloride inhibits the reaction [Cadmium Chloride results in decreased expression of SLC5A2 mRNA] (PMID 20060848)
- [Cadmium Chloride results in increased abundance of Cadmium] which affects the expression of SLC5A3 mRNA (PMID 37236586)
- [Cadmium Chloride results in increased abundance of Cadmium] which results in increased expression of SLC5A6 mRNA (PMID 37236586)
- [Cadmium Chloride results in increased abundance of Cadmium] which results in increased expression of SLC66A1 mRNA (PMID 37236586)
- [Cadmium Chloride results in increased abundance of Cadmium] which results in increased expression of SLC66A2 mRNA (PMID 37236586)
- [Cadmium Chloride results in increased abundance of Cadmium] which results in increased expression of SLC6A19 mRNA (PMID 37325564)
- [Cadmium Chloride results in increased abundance of Cadmium] which results in increased expression of SLC6A2 mRNA (PMID 37325564)
- [Cadmium Chloride results in increased abundance of Cadmium] which results in increased expression of SLC7A7 mRNA (PMID 37236586)
- [Cadmium Chloride results in increased abundance of Cadmium] which results in decreased expression of SLC8A1 mRNA (PMID 37236586)
- [Cadmium Chloride results in increased abundance of Cadmium] which results in increased expression of SLC8B1 mRNA (PMID 37236586)
- [Cadmium Chloride results in increased abundance of Cadmium] which results in decreased expression of SLC9A3R2 mRNA (PMID 37325564)
- [Cadmium Chloride results in increased abundance of Cadmium] which results in increased expression of SLCO2A1 mRNA (PMID 37236586)
- [Cadmium Chloride results in increased abundance of Cadmium] which results in increased oxidation of SLCO2A1 protein (PMID 30529385)
- [Cadmium Chloride results in increased abundance of Cadmium] which affects the expression of SLF1 mRNA (PMID 37236586)
- [Cadmium Chloride results in increased abundance of Cadmium] which results in increased expression of SLFN2 mRNA (PMID 37236586)
- [Cadmium Chloride results in increased abundance of Cadmium] which results in increased expression of SLFN8 mRNA (PMID 37236586)
- [Cadmium Chloride results in increased abundance of Cadmium] which results in increased expression of SLIT2 mRNA (PMID 36114956)
- [Cadmium Chloride results in increased abundance of Cadmium] which results in increased expression of SLIT3 mRNA (PMID 36114956)
- [Tetradecanoylphorbol Acetate co-treated with [Cadmium Chloride results in increased abundance of Cadmium]] affects the expression of SLIT3 mRNA (PMID 31904401)
- [Cadmium Chloride results in increased abundance of Cadmium] which results in decreased expression of SLPI mRNA (PMID 37236586)
- [Cadmium Chloride results in increased abundance of Cadmium] which results in decreased expression of SMAD7 mRNA (PMID 37236586, 37325564)
- [Cadmium Chloride results in increased abundance of Cadmium] which results in decreased expression of SMAP2 mRNA (PMID 37236586)
- [Cadmium Chloride results in increased abundance of Cadmium] which results in decreased expression of SMARCA2 mRNA (PMID 37325564)
- [Cadmium Chloride results in increased abundance of Cadmium] which results in increased expression of SMARCA2 mRNA (PMID 28111341, 37236586)
- [Cadmium Chloride results in increased abundance of Cadmium] which results in decreased expression of SMARCA5 mRNA (PMID 37236586)
- [Cadmium Chloride results in increased abundance of Cadmium] which results in decreased expression of SMARCC2 mRNA (PMID 28111341)
- [Cadmium Chloride results in increased abundance of Cadmium] which results in increased expression of SMARCD2 mRNA (PMID 37236586)
- [Cadmium Chloride results in increased abundance of Cadmium] which results in decreased expression of SMARCE1 mRNA (PMID 37236586)
- [Cadmium Chloride results in increased abundance of Cadmium] which results in increased expression of SMC2 mRNA (PMID 37236586)
- [Cadmium Chloride results in increased abundance of Cadmium] which results in decreased expression of SMC4 mRNA (PMID 37325564)
- [Cadmium Chloride results in increased abundance of Cadmium] which results in increased expression of SMC5 mRNA (PMID 28111341)
- [Cadmium Chloride results in increased abundance of Cadmium] which results in decreased expression of SMC6 mRNA (PMID 37236586)
- [Cadmium Chloride results in increased abundance of Cadmium] which results in increased expression of SMCHD1 mRNA (PMID 37236586)
- [Cadmium Chloride results in increased abundance of Cadmium] which results in decreased expression of SMDT1 mRNA (PMID 37236586)
- [Cadmium Chloride results in increased abundance of Cadmium] which results in increased expression of SMEK2 mRNA (PMID 37325564)
- [Cadmium Chloride results in increased abundance of Cadmium] which results in decreased expression of SMG1 mRNA (PMID 37236586)
- [Cadmium Chloride results in increased abundance of Cadmium] which results in decreased expression of SMIM13 mRNA (PMID 37236586)
- [Cadmium Chloride results in increased abundance of Cadmium] which results in decreased expression of SMIM15 mRNA (PMID 37236586)
- [Cadmium Chloride results in increased abundance of Cadmium] which results in increased expression of SMIM20 mRNA (PMID 37236586)
- [Cadmium Chloride results in increased abundance of Cadmium] which results in increased expression of SMIM29 mRNA (PMID 37236586)
- [Cadmium Chloride results in increased abundance of Cadmium] which results in decreased expression of SMNDC1 mRNA (PMID 37236586)
- [Cadmium Chloride results in increased abundance of Cadmium] which results in decreased expression of SMOC2 mRNA (PMID 37236586)
- [Cadmium Chloride results in increased abundance of Cadmium] which results in increased expression of SMPD3 mRNA (PMID 37236586)
- [Tetradecanoylphorbol Acetate co-treated with [Cadmium Chloride results in increased abundance of Cadmium]] affects the expression of SMPDL3A mRNA (PMID 31904401)
- [Cadmium Chloride results in increased abundance of Cadmium] which results in increased expression of SMU1 mRNA (PMID 37325564)
- [Cadmium Chloride results in increased abundance of Cadmium] which results in increased expression of SMYD3 mRNA (PMID 37236586)
- [Cadmium Chloride results in increased abundance of Cadmium] which affects the expression of SNAP23 mRNA (PMID 37236586)
- [Cadmium Chloride results in increased abundance of Cadmium] which results in decreased expression of SNAPC1 mRNA (PMID 37236586)
- [Cadmium Chloride results in increased abundance of Cadmium] which results in decreased expression of SNHG20 mRNA (PMID 37325564)
- [Cadmium Chloride results in increased abundance of Cadmium] which results in increased expression of SNHG20 mRNA (PMID 37236586)
- [Cadmium Chloride results in increased abundance of Cadmium] which results in increased expression of SNN mRNA (PMID 37236586)
- [Cadmium Chloride results in increased abundance of Cadmium] which results in decreased expression of SNORA28 mRNA (PMID 37236586)
- [Cadmium Chloride results in increased abundance of Cadmium] which results in decreased expression of SNORA70 mRNA (PMID 37236586)
- [Cadmium Chloride results in increased abundance of Cadmium] which results in decreased expression of SNORA81 mRNA (PMID 37236586)
- [Cadmium Chloride results in increased abundance of Cadmium] which results in increased expression of SNORD118 mRNA (PMID 37236586)
- [Cadmium Chloride results in increased abundance of Cadmium] which results in increased expression of SNORD17 mRNA (PMID 37236586)
- [Cadmium Chloride results in increased abundance of Cadmium] which results in decreased expression of SNORD4A mRNA (PMID 37236586)
- [Cadmium Chloride results in increased abundance of Cadmium] which results in increased expression of SNORD72 mRNA (PMID 37236586)
- [Cadmium Chloride results in increased abundance of Cadmium] which results in increased expression of SNRNP25 mRNA (PMID 37325564)
- [Cadmium Chloride results in increased abundance of Cadmium] which results in decreased expression of SNRNP70 mRNA (PMID 37325564)
- [Cadmium Chloride results in increased abundance of Cadmium] which results in increased expression of SNRNP70 mRNA (PMID 37236586)
- [Cadmium Chloride results in increased abundance of Cadmium] which results in decreased expression of SNRPA mRNA (PMID 28111341)
- [Cadmium Chloride results in increased abundance of Cadmium] which results in increased expression of SNRPB2 mRNA (PMID 37325564)
- [Cadmium Chloride results in increased abundance of Cadmium] which results in increased expression of SNRPD1 mRNA (PMID 37236586)
- [Cadmium Chloride results in increased abundance of Cadmium] which results in decreased expression of SNTB2 mRNA (PMID 37236586)
- [Cadmium Chloride results in increased abundance of Cadmium] which affects the expression of SNX10 mRNA (PMID 37236586)
- [Cadmium Chloride results in increased abundance of Cadmium] which results in increased expression of SNX15 mRNA (PMID 37236586)
- [Cadmium Chloride results in increased abundance of Cadmium] which results in increased expression of SNX17 mRNA (PMID 28111341)
- [Cadmium Chloride results in increased abundance of Cadmium] which results in increased expression of SNX18 mRNA (PMID 37236586)
- [Cadmium Chloride results in increased abundance of Cadmium] which results in decreased expression of SNX21 mRNA (PMID 37236586)
- [Cadmium Chloride results in increased abundance of Cadmium] which results in decreased expression of SNX24 mRNA (PMID 37236586)
- [Cadmium Chloride results in increased abundance of Cadmium] which results in decreased expression of SNX29 mRNA (PMID 37325564)
- [Cadmium Chloride results in increased abundance of Cadmium] which results in decreased expression of SNX8 mRNA (PMID 37236586)
- [Cadmium Chloride results in increased abundance of Cadmium] which results in decreased expression of SOAT1 mRNA (PMID 37236586)
- [Cadmium Chloride results in increased abundance of Cadmium] which results in increased expression of SOAT2 mRNA (PMID 37236586)
- [Cadmium Chloride results in increased abundance of Cadmium] which results in increased expression of SOCS1 mRNA (PMID 28111341)
- [Cadmium Chloride results in increased abundance of Cadmium] which results in decreased expression of SOCS4 mRNA (PMID 37236586)
- [Cadmium Chloride results in increased abundance of Cadmium] which results in decreased expression of SOCS6 mRNA (PMID 37236586)
- Acetylcysteine inhibits the reaction [Cadmium Chloride results in decreased activity of SOD1 protein] (PMID 24299490)
- [Cadmium Chloride results in increased abundance of Cadmium] which results in decreased expression of SOD1 mRNA (PMID 37236586)
- [Cadmium Chloride results in increased abundance of Cadmium] which results in increased expression of SOD2 protein (PMID 35870590)
- [Cadmium Chloride results in increased abundance of Cadmium] which results in increased expression of SON mRNA (PMID 28111341)
- [Cadmium Chloride results in increased abundance of Cadmium] which results in increased expression of SORBS1 mRNA (PMID 38382403)
- [Cadmium Chloride results in increased abundance of Cadmium] which results in increased expression of SORBS2 mRNA (PMID 37236586)
- [Cadmium Chloride results in increased abundance of Cadmium] which results in decreased expression of SORBS3 mRNA (PMID 37236586)
- [Cadmium Chloride results in increased abundance of Cadmium] which results in increased expression of SORD mRNA (PMID 37236586)
- [Tetradecanoylphorbol Acetate co-treated with [Cadmium Chloride results in increased abundance of Cadmium]] affects the expression of SORL1 mRNA (PMID 31904401)
